Category: Lymphatic endothelial cells
Organism: Homo sapiens
Source: UniProt tissue, tissue

Members (2):
1. CCBE1, MDFIC